MNXR164486: reaction in the MetaNetX namespace

Reaction: H(+) (MNXM1) + 2 a soluble [acyl-carrier protein] (MNXM740695) + deoxypseudomonate B (MNXM819124) = a 9-hydroxynonanoyl-[acp] (MNXM743775) + a (2E)-3-methyl-4-[(2S,3R,4S,5R)-3,4,5-trihydroxy-5-[(2E,4R,5S)-5-hydroxy-4-methylhex-2-en-1-yl]oxan-2-yl]but-2-enoyl-[acp] (MNXM743875) + H2O (WATER)
Mass and charge balanced.
Compounds:
- H(+) (MNXM1; mnx:PROTON), H, charge 1, SMILES [H+]
- a soluble [acyl-carrier protein] (MNXM740695; metacycM:ACP), C14H25N3O8PS*2, charge -1, SMILES [*]N[C@@H](COP(=O)([O-])OCC(C)(C)[C@@H](O)C(=O)NCCC(=O)NCCS)C([*])=O
- deoxypseudomonate B (MNXM819124; metacycM:CPD-21464), C26H43O9, charge -1, SMILES C/C(=C\C(=O)OCCCCCCCCC(=O)[O-])C[C@@H]1OC[C@](O)(C/C=C/[C@@H](C)[C@H](C)O)[C@@H](O)[C@H]1O
- a 9-hydroxynonanoyl-[acp] (MNXM743775; metacycM:9-Hydroxynonanoyl-ACP), C23H41N3O10PS*2, charge -1, SMILES [*]N[C@@H](COP(=O)([O-])OCC(C)(C)[C@@H](O)C(=O)NCCC(=O)NCCSC(=O)CCCCCCCCO)C([*])=O
- a (2E)-3-methyl-4-[(2S,3R,4S,5R)-3,4,5-trihydroxy-5-[(2E,4R,5S)-5-hydroxy-4-methylhex-2-en-1-yl]oxan-2-yl]but-2-enoyl-[acp] (MNXM743875; metacycM:Deoxy-MupW-Product), C31H51N3O14PS*2, charge -1, SMILES [*]N[C@@H](COP(=O)([O-])OCC(C)(C)[C@@H](O)C(=O)NCCC(=O)NCCSC(=O)/C=C(\C)C[C@@H]1OC[C@](O)(C/C=C/[C@@H](C)[C@H](C)O)[C@@H](O)[C@H]1O)C([*])=O
- H2O (WATER; mnx:WATER), H2O, charge 0, SMILES [H]O[H]
EC numbers: 2.3.1.M63

The same reaction in each source database:
- MetaCyc RXN-19866: a (2E)-3-methyl-4-[(2S,3R,4S,5R)-3,4,5-trihydroxy-5-[(2E,4R,5S)-5-hydroxy-4-methylhex-2-en-1-yl]oxan-2-yl]but-2-enoyl-[acp] + a 9-hydroxynonanoyl-[acp] + H2O => deoxypseudomonate B + 2 a soluble [acyl-carrier protein] + H+
